L-lysine biosynthesis via DAP pathway in Streptococcus thermophilus (strain CNRZ 1066)

Class: Amino-acid biosynthesis

Sub-pathway: (S)-tetrahydrodipicolinate from L-aspartate
Step 4 of 4: 4-hydroxy-tetrahydrodipicolinate reductase, gene dapB (str0424), UniProt Q5M154, EC 1.17.1.8
  (S)-2,3,4,5-tetrahydrodipicolinate + NAD(+) + H2O = (2S,4S)-4-hydroxy-2,3,4,5-tetrahydrodipicolinate + NADH + H(+) [RHEA:35323]
  (S)-2,3,4,5-tetrahydrodipicolinate + NADP(+) + H2O = (2S,4S)-4-hydroxy-2,3,4,5-tetrahydrodipicolinate + NADPH + H(+) [RHEA:35331]
  Location: Cytoplasm
  Function: Catalyzes the conversion of 4-hydroxy-tetrahydrodipicolinate (HTPA) to tetrahydrodipicolinate.
  Evidence for the pathway: by sequence model

Sub-pathway: LL-2,6-diaminopimelate from (S)-tetrahydrodipicolinate (acetylase route)
Step 1 of 3: 2,3,4,5-tetrahydropyridine-2,6-dicarboxylate N-acetyltransferase, gene dapH (str1839), UniProt Q5LXY2, EC 2.3.1.89
  (S)-2,3,4,5-tetrahydrodipicolinate + acetyl-CoA + H2O = L-2-acetamido-6-oxoheptanedioate + CoA [RHEA:13085]
  Function: Catalyzes the transfer of an acetyl group from acetyl-CoA to tetrahydrodipicolinate.
  Evidence for the pathway: by sequence model
Step 3 of 3: N-acetyldiaminopimelate deacetylase, gene str1838, UniProt Q5LXY3, EC 3.5.1.47
  N-acetyl-(2S,6S)-2,6-diaminopimelate + H2O = (2S,6S)-2,6-diaminopimelate + acetate [RHEA:20405]
  Evidence for the pathway: by sequence model
